Ortholog: uncharacterized protein
KEGG ortholog K06940

## Functional classification
KEGG Orthology (KO) > Not Included in Pathway or Brite > Poorly characterized > Function unknown

## Genes in model organisms
Arabidopsis thaliana (thale cress): AT5G02710
Escherichia coli K-12 MG1655: ykgJ, yeiW
Oryza sativa japonica (Japanese rice): 4332899
Pseudomonas aeruginosa PAO1: PA1578a, PA3209, PA3663, PA4817
Synechocystis sp. PCC 6803: slr0022

## Cross-references
COG: COG0727
